Fosl2 mouse PMID:30233597
Organism: Mus musculus
Type: Gene Ontology causal activity model
Gene products: Fosl2

Activities:
1. activity of Fosl2 [PMID 30233597]
   occurs in: respiratory tract [PMID 30233597]
   is causally upstream of or within tissue remodeling [PMID 30233597]
2. activity of Fosl2 [PMID 30233597]
   is causally upstream of or within gene expression [PMID 30233597]
3. activity of Fosl2 [PMID 30233597]
   is causally upstream of or within inflammatory response [PMID 30233597]
4. activity of Fosl2 [PMID 30233597]
   is causally upstream of or within mucus secretion [PMID 30233597]
5. activity of Fosl2 [PMID 30233597]
   is causally upstream of or within response to interleukin-13 [PMID 30233597]
6. activity of Fosl2 [PMID 30233597]
   is causally upstream of or within response to glucocorticoid [PMID 30233597]
7. activity of Fosl2 [PMID 30233597]
   is causally upstream of or within response to xenobiotic stimulus [PMID 30233597]
8. activity of Fosl2 [PMID 30233597]
   is causally upstream of or within chemokine (C-C motif) ligand 11 production [PMID 30233597]
9. activity of Fosl2 [PMID 30233597]
   is causally upstream of or within T-helper 2 cell cytokine production [PMID 30233597]
10. activity of Fosl2 [PMID 30233597]
   is causally upstream of or within smooth muscle tissue development [PMID 30233597]
11. activity of Fosl2 [PMID 30233597]
   is causally upstream of or within collagen metabolic process [PMID 30233597]